# HrcA regulon

Organism: Jonesia denitrificans DSM 20603
Source: RegPrecise 3
Regulator type: Transcription factor
Regulation mode: repressor
Size: 6 genes in 4 operons
Method: comparative genomics reconstruction; positions are relative to the first gene's start codon

Regulated operons:
- groL2. Sites: CTTGCACTCTCCATGCGAGAGTGCCAA at -180 (score 6.5); TTGGCACTCTCGCATGGAGAGTGATAA at -146 (score 6.4). Genes: groL2 (Jden_2055): Heat shock protein 60 family chaperone GroEL.
- COG2331. Site: TTAGCACTCAGAAGATGAGAGTGCTGG at -77 (score 5.9). Genes: COG2331 (Jden_1970): Conserved hypothetical protein.
- hrcA-dnaJ-rsmE. Site: TTGGCACTCGGCAGTGGGGAGTGCCAA at -50 (score 6.6). Genes: hrcA (Jden_1550): Heat shock response transcriptional regulator HrcA, HrcA family; dnaJ (Jden_1549): Chaperone protein DnaJ; rsmE (Jden_1548): 16S ribosomal RNA methyltransferase.
- groS. Site: TTGGCACTCGCCTTGACCGAGTGCTAA at -146 (score 6.9). Genes: groS (Jden_0635): Heat shock protein 60 family co-chaperone GroES.

Biological process: Heat shock response
Effector: Heat shock
Regulator family: HrcA
Regulator locus tag: Jden_1550
Regulog: HrcA - Micrococcineae
